Text mining of the figure suggests these Homo sapiens genes: SIT1, SLC25A28

Caption: Schematic comparison of iron metabolism in P. brasiliensis isolates and Cryptococcus species. Sit1p, MirAp, MirBp and MirCp are membrane transporters that traffic siderophores bound to ferric iron into the intracellular environment. SidAp, SidFp, SidCp and SidDp are enzymes from the biosynthetic pathway of hydroxamate-type siderophores. Ccc1p is a vacuolar membrane iron transporter. Mrs3/4p are iron transporters found in the inner mitochondrial membrane and Yfh1p is a mitochondrial matrix iron chaperone.
Paper: The Homeostasis of Iron, Copper, and Zinc in Paracoccidioides Brasiliensis, Cryptococcus Neoformans Var. Grubii, and Cryptococcus Gattii: A Comparative Analysis. Mirelle Garcia Silva, et al. Front Microbiol. 2011;2:49. PMC3153025, F1
Pathway figure: Schematic comparison of iron metabolism in P
